Reactions and enzymes of one metabolic pathway
1. ferrihemoglobin + nitric oxide + OH- = ferrohemoglobin + nitrite + H+
   enzyme:  (EC 1.7.2)
   note: natural substrates
   ids: MetaCyc RXN-16805
2. ferrihemoglobin + ammonium + OH- = ferrohemoglobin + hydroxylamine + H+
   enzyme:  (EC 1.7.2)
   note: natural substrates
   ids: MetaCyc RXN-16809
3. ferrihemoglobin + hydroxylamine = ferrohemoglobin + nitric oxide + H+
   enzyme:  (EC 1.7.2)
   note: natural substrates
   ids: MetaCyc RXN-16818
Gene names in square brackets are Swiss-Prot proteins with that EC number.

Pathway: nitrite reduction (hemoglobin) (MetaCyc pathway; reactions matched in BKMS-react)